A KEGG ortholog group

[Functional classification]
  KEGG Orthology (KO) > Brite Hierarchies > Protein families: genetic information processing > Chromosome and associated proteins
  Enzymes > 1. Oxidoreductases > 1.14  Acting on paired donors, with incorporation or reduction of molecular oxygen > 1.14.11  With 2-oxoglutarate as one donor, and incorporation of one atom of oxygen into each donor > 1.14.11.63  peptidyl-lysine (3S)-dioxygenase
  Chromosome and associated proteins > Eukaryotic type > Histone modification proteins > Histone demethylases

This ortholog is peptidyl-lysine (3S)-dioxygenase / protease.
KEGG ortholog K19219
Symbol: JMJD7
EC: 1.14.11.63, 3.4.-.-

[Genes in model organisms]
  Homo sapiens (human): JMJD7
  Mus musculus (house mouse): Jmjd7
  Drosophila melanogaster (fruit fly): JMJD7
  Arabidopsis thaliana (thale cress): AT3G45880
  Rattus norvegicus (rat): Jmjd7
  Danio rerio (zebrafish): jmjd7
  Oryza sativa japonica (Japanese rice): 4347413

[References]
  Markolovic S et al. The Jumonji-C oxygenase JMJD7 catalyzes (3S)-lysyl hydroxylation of TRAFAC GTPases. Nat Chem Biol 14:688-695 (2018) doi:10.1038/s41589-018-0071-y
  Liu H et al. Clipping of arginine-methylated histone tails by JMJD5 and JMJD7. Proc Natl Acad Sci U S A 114:E7717-E7726 (2017) doi:10.1073/pnas.1706831114
